8-amino-7-oxononanoate biosynthesis I

Organisms with evidence: Escherichia coli str. K-12 substr. MG1655, Candidatus Nitrososphaera gargensis Ga9.2, Francisella tularensis subsp. novicida U112, Haemophilus influenzae Rd KW20, Helicobacter pylori 26695, Prochlorococcus marinus str. MIT 9211, Bacillus subtilis
Source: MetaCyc

Identifier: PWY-6519
Synonyms: 8-amino-7-oxononanoate biosynthesis I,7-keto-8-aminopelargonate biosynthesis I
Pathway class: 8-Amino-7-oxononanoate Biosynthesis
Part of: biotin biosynthesis I
Linked pathways: a malonyl-[acp] -> fatty acid biosynthesis initiation (type II); 8-amino-7-oxononanoate -> biotin biosynthesis from 8-amino-7-oxononanoate I
Expected taxonomic range: Thaumarchaeota; Bacteria
Key reactions: pimeloyl-[acyl-carrier protein] methyl ester esterase; malonyl-CoA methyltransferase

Steps:
1. S-adenosyl-L-methionine + a malonyl-[acp] => a malonyl-[acp] methyl ester + S-adenosyl-L-homocysteine (EC 2.1.1.197; RXN-11475)
   enzyme: malonyl-CoA methyltransferase [Escherichia coli], encoded by bioC (b0777); located in cytosol
2. a malonyl-[acp] methyl ester + a malonyl-[acp] + H+ => a 3-oxoglutaryl-[acp] methyl ester + CO2 + a soluble [acyl-carrier protein] (EC 2.3.1.179, 2.3.1.41; RXN-11474)
   enzyme: 3-oxo-glutaryl-[acp] methyl ester synthase, gene not recorded
3. a 3-oxoglutaryl-[acp] methyl ester + NADPH + H+ => a (3R)-3-hydroxyglutaryl-[acp] methyl ester + NADP+ (EC 1.1.1.100; RXN-11476)
   enzyme: 3-oxo-glutaryl-[acp] methyl ester reductase [Escherichia coli], encoded by fabG (b1093); located in cytosol
4. a (3R)-3-hydroxyglutaryl-[acp] methyl ester => a (2E)-enoylglutaryl-[acp] methyl ester + H2O (EC 4.2.1.59; RXN-11477)
   enzyme: 3-hydroxyglutaryl-[acp] methyl ester dehydratase [Escherichia coli], encoded by fabZ (b0180); located in cytosol
5. a (2E)-enoylglutaryl-[acp] methyl ester + NADH + H+ => a glutaryl-[acp] methyl ester + NAD+ (EC 1.3.1.9; RXN-11478)
   enzyme: enoylglutaryl-[acp] methyl ester reductase [Escherichia coli], encoded by fabI (b1288); located in cytosol
6. a glutaryl-[acp] methyl ester + a malonyl-[acp] + H+ => a 3-oxopimeloyl-[acp] methyl ester + CO2 + a soluble [acyl-carrier protein] (EC 2.3.1.179, 2.3.1.41; RXN-11479)
   enzyme: 3-oxo-pimeloyl-[acp] methyl ester synthase [Escherichia coli], encoded by fabB (b2323); located in cytosol
7. a 3-oxopimeloyl-[acp] methyl ester + NADPH + H+ => a (3R)-3-hydroxypimeloyl-[acp] methyl ester + NADP+ (EC 1.1.1.100; RXN-11480)
   enzyme: 3-oxo-pimeloyl-[acp] methyl ester reductase [Escherichia coli], encoded by fabG (b1093); located in cytosol
8. a (3R)-3-hydroxypimeloyl-[acp] methyl ester => a (2E)-enoylpimeloyl-[acp] methyl ester + H2O (EC 4.2.1.59; RXN-11481)
   enzyme: 3-hydroxypimeloyl-[acp] methyl ester dehydratase [Escherichia coli], encoded by fabZ (b0180); located in cytosol
9. a (2E)-enoylpimeloyl-[acp] methyl ester + NADH + H+ => a pimeloyl-[acp] methyl ester + NAD+ (EC 1.3.1.9; RXN-11482)
   enzyme: enoylpimeloyl-[acp] methyl ester reductase [Escherichia coli], encoded by fabI (b1288); located in cytosol
10. a pimeloyl-[acp] methyl ester + H2O => a pimeloyl-[acp] + methanol + H+ (EC 3.1.1.85; RXN-11483)
   enzyme: pimeloyl-[acyl-carrier protein] methyl ester esterase [Candidatus Nitrososphaera gargensis Ga9.2], encoded by EstN1 (K0IAM1)
   enzyme: pimeloyl-[acp] methyl ester esterase [Escherichia coli], encoded by bioH (b3412); located in cytosol
   enzyme: pimeloyl-[acyl-carrier protein] methyl ester esterase [Francisella tularensis subsp. novicida U112], encoded by bioJ (A0Q641)
   enzyme: pimeloyl-[acyl-carrier protein] methyl ester esterase [Haemophilus influenzae], encoded by bioG (HI_1552)
   enzyme: pimelyl-[acyl-carrier protein] methyl ester esterase [Helicobacter pylori], encoded by bioV (O25061)
   enzyme: pimeloyl-[acyl-carrier protein] methyl ester esterase [Prochlorococcus marinus], encoded by bioK (A9BCF8)
11. a pimeloyl-[acp] + L-alanine + H+ => 8-amino-7-oxononanoate + CO2 + a soluble [acyl-carrier protein] (EC 2.3.1.47; RXN-11484)
   enzyme: 8-amino-7-oxononanoate synthase [Escherichia coli], encoded by bioF (b0776); located in cytosol
   enzyme: 8-amino-7-oxononanoate synthase [Bacillus subtilis], encoded by bioF

Genes (12): bioC, fabG, fabZ, fabI, fabB, EstN1, bioH, bioJ, bioG, bioV, bioK, bioF
